Organism: Escherichia coli O157:H7 (strain EC4115 / EHEC)

Sub-pathway: D-glyceraldehyde 3-phosphate and glycerone phosphate from D-tagatose 6-phosphate
Step 2 of 2: D-tagatose-1,6-bisphosphate aldolase subunit GatY, gene gatY (ECH74115_3075), UniProt B5YV43, EC 4.1.2.40
  D-tagatofuranose 1,6-bisphosphate = D-glyceraldehyde 3-phosphate + dihydroxyacetone phosphate [RHEA:22948]
  Cofactors: Zn(2+)
  Evidence for the pathway: by sequence model
Step 2 of 2: D-tagatose-1,6-bisphosphate aldolase subunit GatZ, gene gatZ (ECH74115_3074), UniProt B5YV42
  Function: Component of the tagatose-1,6-bisphosphate aldolase GatYZ that is required for full activity and stability of the Y subunit. Could have a chaperone-like function for the proper and stable folding of GatY. When expressed alone, GatZ does not show any aldolase activity. Is involved in the catabolism of galactitol.
  Evidence for the pathway: by sequence model
Step 2 of 2: D-tagatose-1,6-bisphosphate aldolase subunit KbaY, gene kbaY (ECH74115_4454), UniProt B5YS30, EC 4.1.2.40
  D-tagatofuranose 1,6-bisphosphate = D-glyceraldehyde 3-phosphate + dihydroxyacetone phosphate [RHEA:22948]
  Cofactors: Zn(2+)
  Function: Catalytic subunit of the tagatose-1,6-bisphosphate aldolase KbaYZ, which catalyzes the reversible aldol condensation of dihydroxyacetone phosphate (DHAP or glycerone-phosphate) with glyceraldehyde 3-phosphate (G3P) to produce tagatose 1,6-bisphosphate (TBP). Requires KbaZ subunit for full activity and stability.
  Evidence for the pathway: by sequence model
Step 2 of 2: D-tagatose-1,6-bisphosphate aldolase subunit KbaZ, gene kbaZ (ECH74115_4446), UniProt B5YS22
  Function: Component of the tagatose-1,6-bisphosphate aldolase KbaYZ that is required for full activity and stability of the Y subunit. Could have a chaperone-like function for the proper and stable folding of KbaY. When expressed alone, KbaZ does not show any aldolase activity.
  Evidence for the pathway: by sequence model

Pathway: D-tagatose 6-phosphate degradation (carbohydrate metabolism) in Escherichia coli O157:H7 (strain EC4115 / EHEC).
